SKAP1: innate immunity interactions
Curated in InnateDB. Organism: Homo sapiens.

- SKAP1 interacts with LCP2 (physical association). coimmunoprecipitation, T cell, T-lymphocyte cell line, PMID 19812192
- STAT5B interacts with SKAP1 (physical association; SKAP1 dna). chromatin immunoprecipitation array, CD4-positive, alpha-beta T cell, peripheral blood, PMID 24497979